Organism: Escherichia coli O8 (strain IAI1)

Member: Phosphoenolpyruvate carboxykinase (ATP), gene pckA (ECIAI1_3544), UniProt B7M1V7, EC 4.1.1.49
  oxaloacetate + ATP = phosphoenolpyruvate + ADP + CO2 [RHEA:18617]
  Cofactors: Mn(2+)
  Location: Cytoplasm
  Evidence for the pathway: by sequence model
Member: Glucose-6-phosphate isomerase, gene pgi (ECIAI1_4250), UniProt B7M7T4, EC 5.3.1.9
  alpha-D-glucose 6-phosphate = beta-D-fructose 6-phosphate [RHEA:11816]
  Location: Cytoplasm
  Function: Catalyzes the reversible isomerization of glucose-6-phosphate to fructose-6-phosphate.
  Evidence for the pathway: by sequence model
Member: Triosephosphate isomerase, gene tpiA (ECIAI1_4124), UniProt B7M6X0, EC 5.3.1.1
  D-glyceraldehyde 3-phosphate = dihydroxyacetone phosphate [RHEA:18585]
  Location: Cytoplasm
  Evidence for the pathway: by sequence model

Pathway: gluconeogenesis (carbohydrate biosynthesis) in Escherichia coli O8 (strain IAI1).
